Regulated entity: CYP2C9
Type: protein
Organism: Homo sapiens
Identifier: P11712
Protein name: Cytochrome P450 2C9

Curated causal relations that act on it:
apigenin (chemical) down-regulates CYP2C9 by chemical inhibition.
  Evidence (Other; Homo sapiens; Selleck)

baicalein (chemical) down-regulates CYP2C9 by chemical inhibition.
  Evidence (Other; Homo sapiens; Selleck)